MNXR198585: 3-Methyl-2-oxopentanoate:lipoamide oxidoreductase(decarboxylating and acceptor-2-methylpropanoylating)

Reaction: (R)-lipoamide (MNXM1024) + (S)-3-methyl-2-oxopentanoate (MNXM1363845) + H(+) (MNXM1) = CO2 (MNXM13) + S(8)-(2-methylbutanoyl)dihydrolipoamide (MNXM9096)
Mass and charge balanced.
Compounds:
- (R)-lipoamide (MNXM1024; chebi:83094), C8H15NOS2, charge 0, SMILES NC(=O)CCCC[C@@H]1CCSS1
- (S)-3-methyl-2-oxopentanoate (MNXM1363845; chebi:35146), C6H9O3, charge -1, SMILES CC[C@H](C)C(=O)C(=O)[O-]
- H(+) (MNXM1; mnx:PROTON), H, charge 1, SMILES [H+]
- CO2 (MNXM13; chebi:16526), CO2, charge 0, SMILES O=C=O
- S(8)-(2-methylbutanoyl)dihydrolipoamide (MNXM9096; chebi:28692), C13H25NO2S2, charge 0, SMILES CCC(C)C(=O)SCCC(S)CCCCC(N)=O

The same reaction in each source database:
- ModelSEED rxn02950 (3-Methyl-2-oxopentanoate:lipoamide oxidoreductase(decarboxylating and acceptor-2-methylpropanoylating); (2-methylpropanoyl)transferase] lipoyllysine 2-oxidoreductase; (S)-3-Methyl-2-oxopentanoate:[dihydrolipoyllysine-residue; (decarboxylating, acceptor-2-methylpropanoylating); 3M2OPLOXRD): H+ + Lipoamide + 3MOP = CO2 + S-(2-Methylbutanoyl)-dihydrolipoamide
- VMH 3MOPLPAMO: h + lipoamide + 3-methyl-2-oxopentanoate => Carbon dioxide + S-(2-Methylbutanoyl)-dihydrolipoamide
- VMH r0670: h + 3-methyl-2-oxopentanoate + lipoamide => Carbon dioxide + S-(2-Methylbutanoyl)-dihydrolipoamide
